Caption: Schematic diagram showing the PBX3/G6PD axis regulation on tumor cells PPP. PBX3 binds directly to the G6PD promoter and promotes its transcription, leading to enhanced PPP and subsequently, tumorigenesis.
Paper: PBX3 promotes pentose phosphate pathway and colorectal cancer progression by enhancing G6PD expression. Xinxin Luo, et al. Int J Biol Sci. 2023;19(14):4525-4538. PMC10535713, F7
Pathway figure: PBX3 promotes pentose phosphate pathway and colorectal cancer progression by enhancing G6PD expression
